Glycine, serine and threonine metabolism in Escherichia coli DH1
Subsystem of iECDH1ME8569_1439, a genome-scale metabolic model of Escherichia coli DH1. It holds 1 reaction and 1 gene.
The model file names no subsystems; reactions are grouped by the subsystem or pathway that their identifiers have in BiGG, VMH, KEGG or MetaCyc, so a group may be only a fragment of its pathway.

- Betaine aldehyde + H2O + NAD+ -> Glycine betaine + 2 H+ + NADH in the cytosol. Betaine-aldehyde dehydrogenase (EC 1.2.1.8), encoded by betB. Rhea 15305, 15306; KEGG R02565; MetaNetX MNXR96237.